A KEGG ortholog group

## Pathways
* MAPK signaling pathway - plant (map04016)

## Functional classification
* KEGG Orthology (KO) > Brite Hierarchies > Protein families: metabolism > Protein kinases
* Enzymes > 2. Transferases > 2.7  Transferring phosphorus-containing groups > 2.7.11  Protein-serine/threonine kinases > 2.7.11.1  non-specific serine/threonine protein kinase
* Protein kinases > Serine/threonine kinases: TKL group > IRAK family

Name of this ortholog: LRR receptor-like serine/threonine-protein kinase ERECTA
KEGG ortholog K20718
Symbol: ER
EC: 2.7.11.1

## Genes in model organisms
* Arabidopsis thaliana (thale cress): ER, ERL2, ERL1
* Oryza sativa japonica (Japanese rice): ER2, 4340000, 4340427

## Cross-references
* TC: 1.A.87.2.11

## References
* Torii KU et al. The Arabidopsis ERECTA gene encodes a putative receptor protein kinase with extracellular leucine-rich repeats. Plant Cell 8:735-46 (1996) PMID:8624444
* Shpak ED et al. Synergistic interaction of three ERECTA-family receptor-like kinases controls Arabidopsis organ growth and flower development by promoting cell proliferation. Development 131:1491-501 (2004) doi:10.1242/dev.01028
